Pathway figure: NRF2 regulates inflammation and immunity
Paper: NRF2, a Transcription Factor for Stress Response and Beyond. Feng He, et al. Int J Mol Sci. 2020 Jul;21(13):4777. PMC7369905, F4
Candidate Homo sapiens genes, from OCR of the figure and alias matching: TNF, CD80, IL16, CD86, MARCO

Caption: NRF2 regulates inflammation and immunity. The activation of NRF2 may alter the differentiation, expansion, and survival of the immune cells as well as the cytokine release. NRF2 activation shifts Th1/Th2 balance in disease models by impairing Th1-driven response and skews them towards Th2 differentiation. NRF2-mediated antioxidant defense in Treg cells leads to their expansion and survival. Nfe2l2-deficiency leads to elevated oxidative damage that exacerbates the differentiation of Th17 cells. Nfe2l2 deletion in dendritic cells augments expression of MHC class II and the cells surface expression of co-stimulatory molecules CD86 and CD80 to influence the behavior of Th cells. Increased NRF2 expression in leukocytes such as macrophages inhibits the expression of pro-inflammatory genes through down-regulation of the NF-κB pathway. NRF2 activation in MDSCs regulates metabolism that leads to expansion of suppressive MDSCs. However, Nfe2l2-deletion in MDSCs have higher levels of intracellular ROS that suppress CTLs proliferation and induces T-cell anergy.
